Category: EF-G/EF-2
Organism: Homo sapiens
Source: UniProt family, subfamily

Members (4):
1. EEF2, EFTUD2, GFM1, GFM2